Kinetic measurements of one enzymatic reaction
Haemophilus influenzae: With NAD(+) or NADP(+) as acceptor (EC 1.1.1), ltnD (P44979). Source: Novel beta -hydroxyacid dehydrogenases in Escherichia coli and Haemophilus influenzae (PMID 10978349).
  - forward direction; recombinant; 30 °C; concentration(NAD+) 0.0001 M, concentration(unknown compound) 0.001 to 0.01 mg/ml, Vmax 0.0001633 ± 1.167e-05 mol s^-1 g^-1, Km(D-Threonine) 6.1e-05 ± 5e-06 M

Reaction: NAD+ + D-Threonine <-> NADH + H+ + 2-Amino-acetoacetate (SABIO-RK)